ZDB-PUB-170920-7 alkbh4 and atrn maternal role in epiboly
GO-CAM causal activity model. Organism: Danio rerio.
Gene products: alkbh4, atrn

Activities in causal order:
1. activity of alkbh4 [genetic interaction, mutant phenotype: PMID 28924386]
   is causally upstream of or within step 2 (regulation of actomyosin structure organization) [genetic interaction, mutant phenotype: PMID 28924386]

2. regulation of actomyosin structure organization
   occurs in: external yolk syncytial layer [PMID 28924386]
   part of: regulation of epiboly involved in gastrulation with mouth forming second [PMID 28924386]

3. activity of atrn [genetic interaction, mutant phenotype: PMID 28924386]
   is causally upstream of or within step 4 (regulation of actomyosin structure organization) [genetic interaction, mutant phenotype: PMID 28924386]

4. regulation of actomyosin structure organization
   occurs in: external yolk syncytial layer [PMID 28924386]
   part of: regulation of epiboly involved in gastrulation with mouth forming second [PMID 28924386]